Neuromast hair cell development enabled by otofb Drer
GO-CAM causal activity model. Organism: Danio rerio.
Gene products: otofb

Activities:
1. activity of otofb [PMID 33979209]
   is causally upstream of or within neuromast hair cell development [PMID 33979209]
2. activity of otofb [PMID 33979209]
   is causally upstream of or within regulation of endocytosis [PMID 33979209]
3. activity of otofb [PMID 33979209]
   is causally upstream of or within swimming behavior [PMID 33979209]